Curated chemical-gene interactions, Comparative Toxicogenomics Database
Organism: Homo sapiens

The compound analog results in decreased activity of protein:
- MGMT (PMID 15615536)

Compound: Triazenes (MeSH D014226)
